MNXR129788: reaction in the MetaNetX namespace

Reaction: 2',3'-Didehydro-3'-deoxythymidine 5'-phosphate (MNXM164073) + ADP (MNXM40333) = ATP (MNXM3) + stavudine (MNXM82711)
Not balanced or not checked.
Compounds:
- 2',3'-Didehydro-3'-deoxythymidine 5'-phosphate (MNXM164073; sabiorkM:23762)
- ADP (MNXM40333; chebi:456216), C10H12N5O10P2, charge -3, SMILES NC1=NC=NC2=C1N=CN2[C@@H]1O[C@H](COP(=O)([O-])OP(=O)([O-])[O-])[C@@H](O)[C@H]1O
- ATP (MNXM3; chebi:30616), C10H12N5O13P3, charge -4, SMILES NC1=NC=NC2=C1N=CN2[C@@H]1O[C@H](COP(=O)([O-])OP(=O)([O-])OP(=O)([O-])[O-])[C@@H](O)[C@H]1O
- stavudine (MNXM82711; chebi:63581), C10H12N2O4, charge 0, SMILES CC1=CN([C@H]2C=C[C@@H](CO)O2)C(=O)NC1=O
EC numbers: 2.7.1

The same reaction in each source database:
- SABIO-RK 10514: ATP + Stavudine = ADP + 2',3'-Didehydro-3'-deoxythymidine 5'-phosphate
